Reaction: L-proline [side 1] + L-homoserine [side 2] = L-proline [side 2] + L-homoserine [side 1]
Mass and charge balanced. Transport between compartments.

The same reaction in each source database:
- BiGG: L-Proline [cytosol] + L-Homoserine [extracellular] = L-Homoserine [cytosol] + L-Proline [extracellular]
- VMH: L-homoserine [cytosol] + L-proline [extracellular] => L-homoserine [extracellular] + L-proline [cytosol]

Names: Amino Acid-Polyamine-Organocation (APC)
EC numbers: 2.A.3.8.1
Source identifiers: BiGG r1651, VMH r1651
MetaNetX MNXR105595
